Candidate Homo sapiens genes, from OCR of the figure and alias matching: BAX, MTOR, SRC, ICAM1
Candidate Mus musculus genes, from OCR of the figure and alias matching: Bax, Mtor, Src

Caption: Schematic representation of the proposed mechanisms that lidocaine suppresses proliferation, migration, and induces apoptosis in cancer progression. As shown in the picture, lidocaine blocks tumor necrosis factor α (TNF-α)–dependent activity of Src tyrosine protein kinase (Src) via repressing function of TNF receptor 1 (TNF-R1), thereby preventing Akt kinase (Akt) and focal adhesion kinase (FAK) from activating caveolin-1 from phosphorylating (). Moreover, lidocaine inhibited the Src-dependent intercellular adhesion molecule-1 (ICAM-1) phosphorylation to block the cancer cells adhesion and invasion (). These signaling subways play a critical role in cancer metastasis. Cancer cells can migrate to remote sites via breaking up the cytoskeletal structure [e.g. microtubules] and releasing of matrix-metalloproteinases (MMP) (). Lidocaine impairs cancer cells proliferation and cytoskeletal reorganization by acting on DNA methylation and repressing the (vascular endothelial growth factor) VEGF/AKT/mTOR signaling pathways (–). Endothelial nitric oxide synthase (eNOS) and nitric oxide (NO) generation was also inhibited by lidocaine thereby reducing vascular dilatation and directly decreasing the cells migration (). Lidocaine depressed tumor angiogenesis via suppressing the VEGF/AKT/mTOR/ICAM-1 signaling pathway (, ). Consequently, AKT related signaling pathways were essential in cancer metastasis. Additionally, lidocaine may induce apoptosis by promoting caspase-3 production by up-regulating the Bax and decreasing of Bcl-2 associating with the signaling pathways of ERK1/2 and p38 (). In particular, lidocaine may aggravate the apoptosis through directly inhibited PI3K/AKT/mTOR or influenced AKT/Bcl2/Bax signaling pathway (, , ). The other effects are related to molecules such as natural killer cells (NK) ().
Paper: Local Anesthetic Lidocaine and Cancer: Insight Into Tumor Progression and Recurrence. Caihui Zhang, et al. Front Oncol. 2021;11:669746. PMC8264592, F2
Pathway figure: Local Anesthetic Lidocaine and Cancer: Insight Into Tumor Progression and Recurrence
